Drug: Cnidium monnieri fruit (JP19)
KEGG drug D06740
Also called: Cnidium monnieri fructus

## Properties
  Source: Cnidium monnieri
  Component: l-Pinene, Camphene, Isovaleric acid, Osthol, Bornyl isovalerate, Imperatorin, alpha-Pinene, Methoxy stenol

## Efficacy
  Antibacterial, Antipruritic

## Classification
  Therapeutic category of drugs in Japan > 5  Crude drugs and Chinese medicine formulations > 51  Crude drugs > 510  Crude drugs > 5100  Crude drugs
  Risk category of Japanese OTC drugs > Second-class OTC drugs > Crude drugs > Cnidium monnieri fruit
  Risk category of Japanese OTC drugs > Third-class OTC drugs > Crude drugs > Cnidium monnieri fruit
  Traditional Chinese Medicine in Japan > Crude drugs > Drugs for Qi > Drugs for replenishing Qi
  Traditional Chinese Medicine in Japan > Crude drugs > Drugs for external use > Drugs for external use
  Crude drugs > Dicot plants: asterids > Apiaceae (carrot family)
  Drugs listed in the Japanese Pharmacopoeia > Crude drugs

## Comment
  Apiaceae (carrot family) Cnidium monnieri fruit
  Major component: Osthol
  Therapeutic category: 5100
  Product: D06740<JP>

## Cross-references
  PubChem: 47208391
